Relations of Homo sapiens GLRB in Comparative Toxicogenomics Database, through Pathway Commons
Pathway Commons computed the links between genes from records about chemicals. Many just mean that two genes share a chemical or a treatment in the cited papers.

GLRB has its expression controlled by NOG [PMID 27188386]; TGFB1 [PMID 30165855].
GLRB is affected by 17beta-estradiol [PMID 30165855]; 4,4'-sulfonyldiphenol [PMID 27685785]; N(alpha)-methyl-L-tryptophan [PMID 31054353]; all-trans-retinoic acid [PMID 21934132]; aristolochic acid A [PMID 33212167]; benzo[a]pyrene [PMID 27901495]; bisphenol A [PMID 27685785]; cadmium atom [PMID 35301059]; cyclophosphamide [PMID 17403535]; dorsomorphin [PMID 27188386]; doxorubicin [PMID 29803840]; entinostat [PMID 26272509, 27188386]; lead(0) [PMID 28903495]; methylmercury chloride [PMID 28001369]; nickel atom [PMID 24768652, 25583101]; nickel sulfate [PMID 22714537]; ouabain [PMID 16412265]; potassium chromate [PMID 22714537]; raloxifene hydrochloride [PMID 14699072]; tamoxifen [PMID 14699072]; trichostatin A [PMID 24935251]; triclosan [PMID 30510588]; valproic acid [PMID 23179753, 24383497, 24935251, 27188386, 29154799]; vorinostat [PMID 27188386].